# hsa-miR-140-5p

Organism: Homo sapiens
Source: miRTarBase
Content: experimentally tested microRNA to target interactions; genes are those of the organism named

Repressed targets with strong evidence (38):
- SMURF1 (SMAD specific E3 ubiquitin protein ligase 1): Immunohistochemistry, Luciferase reporter assay, qRT-PCR, Western blot; PMID 27214554
- SOX2 (SRY-box transcription factor 2): Luciferase reporter assay; PMID 23060440
- IGF1R (insulin like growth factor 1 receptor): Luciferase reporter assay, qRT-PCR, Western blot, Flow (site GCUUGAAGUCAUAUGAACCACUG, GCUUGAAGUCAUAUGAUCGAGUG); Luciferase reporter assay, Western blotting, qRT-PCR (site GCUUGAAGUCAUAUGAACCACUG); PMID 24039995, 36243800
- SOX9 (SRY-box transcription factor 9): Luciferase reporter assay, Western blot (site GATCAGCCCACTGACA, GATCAGCGCTCTGACA); PMID 23752191
- SOX4 (SRY-box transcription factor 4): Luciferase reporter assay, qRT-PCR, Western blot; PMID 27353653
- FZD6 (frizzled class receptor 6): Luciferase reporter assay, Microarray; PMID 26175215
- OSTM1 (osteoclastogenesis associated transmembrane protein 1): Luciferase reporter assay; PMID 23389033
- STAT1 (signal transducer and activator of transcription 1): Luciferase reporter assay, Western blot (site AGAACCACU); PMID 26780721
- VEGFA (vascular endothelial growth factor A): ELISA, Luciferase reporter assay (site CTCCCTCAGGGTTTCGGGAACCAGA); Luciferase reporter assay, qRT-PCR, Western blot (site UCCUCACACCAUUGAAACCACUA, UCCUCACACCAUUGAUUGGUGUA); Luciferase reporter assay, Western blot; PMID 18320040, 26402430, 27035554
- RALA (RAS like proto-oncogene A): Luciferase reporter assay; Luciferase reporter assay, Microarray; PMID 24063364, 26175215
- SNORD12C (small nucleolar RNA, C/D box 12C): Luciferase reporter assay; PMID 27165343
- MMD (monocyte to macrophage differentiation associated): Luciferase reporter assay (site aaguaacacugucaaaaccacua, aaguaacacugucaaacauauga); Luciferase reporter assay, Microarray; PMID 24971538, 26175215
- PAX6 (paired box 6): Luciferase reporter assay, Western blot (site U-GAACCACUA, U-GAUGGUG); PMID 24530397
- ADA (adenosine deaminase): Luciferase reporter assay, Western blot (site AUCAU-GGU-AACCACUA, AUCAU-GGU-AUGGUGAA); PMID 24530397
- GALC (galactosylceramidase): Luciferase reporter assay, Microarray; PMID 26175215
- HDAC4 (histone deacetylase 4): qRT-PCR, Western blot, Luciferase reporter assay (site CCACAGUCUCUGUGUAAACCACU); PMID 19734943
- HDAC7 (histone deacetylase 7): Luciferase reporter assay, Western blot (site CCGU-GGGUA-AACCACUA, CCGU-GGGUA-U); PMID 24530397
- PDGFRA (platelet derived growth factor receptor alpha): Luciferase reporter assay, Western blot (site GGAUCCCGUUCAGAAAACCACUU); Luciferase reporter assay, qRT-PCR, Western blot (site GGAUCCCGUUCAGAAAACCACUU, GGAUCCCGUUCAGAAAUCCACAU); PMID 22012839, 26297547
- DNPEP (aspartyl aminopeptidase): Luciferase reporter assay (site ACCAGGGCCUCUCGGUGCCACUGAGGGACCACU); PMID 21576357
- ALDH1A1 (aldehyde dehydrogenase 1 family member A1): Luciferase reporter assay, Western blot (site CCCCTG TGGTGT GGTTT, CCCC AGAGCTGT GGTTT); PMID 23752191
- TLR4 (toll like receptor 4): Luciferase reporter assay, Western blotting, Immunofluorescence, qRT-PCR, Flow cytometry (site UCAAAUAUCCAUAUUAACCACUA); Luciferase reporter assay, Western blotting, Immunofluorescence, qRT-PCR, Flow cytometry; PMID 33122931, 32073611, 31769066
- PROX1 (prospero homeobox 1): Immunofluorescence, qRT-PCR, Western blotting (site GACCGUUUGCUUUGUACCACUA); PMID 33987369
- PIN1 (peptidylprolyl cis/trans isomerase, NIMA-interacting 1): Luciferase reporter assay, qRT-PCR, Western blot (site CCCAAUUAAACCCAGAACCACUG, CCCAAUUAAACCCAGAAGGUCUG); Luciferase reporter assay, qRT-PCR, Western blot (site CCAAUUAAACCCAGAACCACUG, CCAAUUAAACCCAGUUGGUGAG); PMID 26150353, 28383568
- LAMC1 (laminin subunit gamma 1): Luciferase reporter assay, Western blot (site AUAGGG-UGA-AACCACU, AUAGGG-AUUU-U); PMID 24530397
- SEPTIN2 (septin 2): Luciferase reporter assay, qRT-PCR, Western blot; PMID 27155525
- RAP2A (RAP2A, member of RAS oncogene family): Luciferase reporter assay, qRT-PCR, Western blotting; PMID 32024547
- PPP1CC (protein phosphatase 1 catalytic subunit gamma): Luciferase reporter assay, Western blotting, qRT-PCR (site auACUGU); PMID 34113143
- GYS1 (glycogen synthase 1): Luciferase reporter assay, Western blotting, qRT-PCR (site ucugcccacuGUGAAACCACUa); PMID 34113143
- GALNT16 (polypeptide N-acetylgalactosaminyltransferase 16): Luciferase reporter assay, Microarray; PMID 26175215
- DNMT1 (DNA methyltransferase 1): Immunohistochemistry, Luciferase reporter assay, Microarray, qRT-PCR, Western blot (site UGUCCGUUCACAUGUGUGGUA); Luciferase reporter assay (site ACCACTG, CGACGGA); PMID 22898998, 27021683
- FGFRL1 (fibroblast growth factor receptor like 1): Luciferase reporter assay; PMID 25941324
- CTSB (cathepsin B): Luciferase reporter assay, qRT-PCR, ELISA; PMID 34565303
- HMGN5 (high mobility group nucleosome binding domain 5): Luciferase reporter assay, qRT-PCR, Western blot; PMID 28341864
- TGFBR1 (transforming growth factor beta receptor 1): Luciferase reporter assay (site UCUCAGAGGAUUCUGAACCACUA); PMID 23401231
- BMP2 (bone morphogenetic protein 2): Immunofluorescence, Luciferase reporter assay, RNA-seq, qRT-PCR, Western blotting; Immunofluorescence, Luciferase reporter assay, RNA-seq, qRT-PCR, Western blotting (site UUUAUUUACUAUUAUAACCACUU); PMID 33425897
- BMP4 (bone morphogenetic protein 4): Luciferase reporter assay; PMID 27130837
- FGF9 (fibroblast growth factor 9): Luciferase reporter assay (site GCCCUUAAAAAAGUAACCACUA); Luciferase reporter assay; PMID 23401231, 33234721
- MEG3 (maternally expressed 3): Luciferase reporter assay; PMID 26898430

Weak evidence from CC tissues and cells (C33A, HeLa, CaSki, SiHa, and ME-180), PMID 27588393 (1):
- IGF2BP1 (insulin like growth factor 2 mRNA binding protein 1)

Weak evidence from CLASH, PMID 23622248 (5):
- CASD1 (CAS1 domain sialic acid O acetyltransferase 1)
- EP300 (EP300 lysine acetyltransferase)
- GATA6 (GATA binding protein 6)
- MT-CYB (mitochondrially encoded cytochrome b)
- PRPF8 (pre-mRNA processing factor 8)

Weak evidence from HITS-CLIP, PMID 19536157 (3):
CUBN STK24 ZDHHC21

Weak evidence from HITS-CLIP, PMID 21572407 (1):
- ACTR5 (actin related protein 5)

Weak evidence from HITS-CLIP, PMID 23313552 (3):
- DST (dystonin)
- ESR2 (estrogen receptor 2)
- LDLR (low density lipoprotein receptor)

Weak evidence from HITS-CLIP, PMID 23824327 (1):
- PPIE (peptidylprolyl isomerase E)

Weak evidence from HITS-CLIP, PMID 27418678 (1):
- HOXD12 (homeobox D12)

Weak evidence from Microarray, PMID 17875710 (3):
CSK FGF2 MMP13

Weak evidence from Microarray, qRT-PCR, PMID 22815788 (9):
- STRADB (STE20 related adaptor beta)
- KATNBL1 (katanin regulatory subunit B1 like 1)
- RIOK3 (RIO kinase 3)
- PHACTR2 (phosphatase and actin regulator 2)
- CAMK2N1 (calcium/calmodulin dependent protein kinase II inhibitor 1)
- PRDM1 (PR/SET domain 1)
- MRPS10 (mitochondrial ribosomal protein S10)
- MYO6 (myosin VI)
- SNX16 (sorting nexin 16)

Weak evidence from PAR-CLIP, PMID 20371350 (3):
PANK3, FEN1, RPRD2

Weak evidence from PAR-CLIP, PMID 21572407 (11):
VEZF1, ARIH1, ZCCHC2, BRAP, TM7SF3, LIN28B, RAB10, GLRX5, YOD1, SPCS3, TSPAN12

Weak evidence from PAR-CLIP, PMID 22012620 (6):
- CAPN1 (calpain 1)
- CNKSR2 (connector enhancer of kinase suppressor of Ras 2)
- MED13 (mediator complex subunit 13)
- PLEKHA8 (pleckstrin homology domain containing A8)
- RNF149 (ring finger protein 149)
- YIPF4 (Yip1 domain family member 4)

Weak evidence from PAR-CLIP, PMID 22100165 (1):
- GPR107 (G protein-coupled receptor 107)

Weak evidence from PAR-CLIP, PMID 23446348 (3):
ZNF652, TMED4, SPRED1

Weak evidence from PAR-CLIP, PMID 23592263 (11):
- ZNF426 (zinc finger protein 426)
- KLK10 (kallikrein related peptidase 10)
- EFHD2 (EF-hand domain family member D2)
- RAB30 (RAB30, member RAS oncogene family)
- TSC22D2 (TSC22 domain family member 2)
- FXR1 (FMR1 autosomal homolog 1)
- BCL2L11 (BCL2 like 11)
- RPUSD2 (RNA pseudouridine synthase domain containing 2)
- CEBPD (CCAAT enhancer binding protein delta)
- NDUFA2 (NADH:ubiquinone oxidoreductase subunit A2)
- AIDA (axin interactor, dorsalization associated)

Weak evidence from PAR-CLIP, PMID 24398324 (3):
LYRM2, SMCR8, ZC3H11A

Weak evidence from PAR-CLIP, PMID 26701625 (4):
LARP1, E2F3, SIRPA, IFNLR1

Weak evidence from qRT-PCR, PMID 19948051 (1):
- IGFBP5 (insulin like growth factor binding protein 5)

Weak evidence from qRT-PCR, PMID 27498787 (1):
ADAM9
